Diazoxide
Homo sapiens, Comparative Toxicogenomics Database, MeSH D003981

Diazoxide results in decreased secretion of protein:
- IL10, IL6, TNF (PMID 16612254)

Diazoxide results in decreased expression of mRNA:
- CCND1 (PMID 19052819)
- KCNJ11 (PMID 23200776)

Diazoxide results in increased expression of mRNA alternative form:
- BCL2L1 (PMID 15326191)

Diazoxide results in increased expression of protein alternative form:
- BCL2L1 (PMID 15326191)

Diazoxide results in decreased expression of protein:
- CTNNB1 (PMID 19052819)

Diazoxide results in increased activity of protein:
- NFKB1 (PMID 15326191)

Interactions in context:
- 5-hydroxydecanoic acid inhibits the reaction [Diazoxide results in increased expression of BCL2L1 mRNA alternative form] (PMID 15326191)
- 5-hydroxydecanoic acid inhibits the reaction [Diazoxide results in increased expression of BCL2L1 protein alternative form] (PMID 15326191)
- Diazoxide inhibits the reaction [CTNNB1 protein results in increased activity of CCND1 promoter] (PMID 19052819)
- 5-hydroxydecanoic acid inhibits the reaction [Diazoxide inhibits the reaction [Oxygen deficiency results in increased expression of FLT1 protein]] (PMID 25371888)
- Diazoxide inhibits the reaction [Oxygen deficiency results in increased expression of FLT1 protein] (PMID 25371888)
- HMOX1 protein affects the reaction [Diazoxide inhibits the reaction [Oxygen deficiency results in increased expression of FLT1 protein]] (PMID 25371888)
- zinc protoporphyrin inhibits the reaction [Diazoxide inhibits the reaction [Oxygen deficiency results in increased expression of FLT1 protein]] (PMID 25371888)
- Diazoxide inhibits the reaction [Gatifloxacin results in increased secretion of GCG protein] (PMID 23200776)
- Diazoxide inhibits the reaction [Oxygen deficiency results in decreased expression of HMOX1 mRNA] (PMID 25371888)
- Diazoxide inhibits the reaction [Oxygen deficiency results in decreased expression of HMOX1 protein] (PMID 25371888)
- Diazoxide inhibits the reaction [Glucose results in increased secretion of INS protein] (PMID 35457000)
- Diazoxide inhibits the reaction [Glucose results in increased secretion of NAMPT protein] (PMID 23536823)
- 5-hydroxydecanoic acid inhibits the reaction [Diazoxide results in increased activity of NFKB1 protein] (PMID 15326191)

Effects on cell and tissue processes:
- 5-hydroxydecanoic acid inhibits the reaction [Diazoxide inhibits the reaction [Etoposide results in increased apoptotic process]], in HL-60 Cells (PMID 15326191)
- 5-hydroxydecanoic acid inhibits the reaction [Diazoxide results in decreased apoptotic process], in Keratinocytes, Cell Line (PMID 17301957)
- Diazoxide inhibits the reaction [Etoposide results in increased apoptotic process], in HL-60 Cells (PMID 15326191)
- Diazoxide results in decreased apoptotic process, in Keratinocytes, Cell Line (PMID 17301957)
- Glyburide inhibits the reaction [Diazoxide results in decreased apoptotic process], in Keratinocytes, Cell Line (PMID 17301957)
- Diazoxide results in increased cell death, in K562 Cells (PMID 27099147)
- CCND1 protein inhibits the reaction [Diazoxide results in decreased cell population proliferation], in Lung, Cell Line, Tumor (PMID 19052819)
- Diazoxide results in decreased cell population proliferation, in Lung, Cell Line, Tumor (PMID 19052819)
- Diazoxide inhibits the reaction [Oxygen deficiency results in increased reactive oxygen species metabolic process], in Placenta, Cell Line, Tumor (PMID 25371888)
- HMOX1 protein affects the reaction [Diazoxide inhibits the reaction [Oxygen deficiency results in increased reactive oxygen species metabolic process]], in Placenta, Cell Line, Tumor (PMID 25371888)
- zinc protoporphyrin inhibits the reaction [Diazoxide inhibits the reaction [Oxygen deficiency results in increased reactive oxygen species metabolic process]], in Placenta, Cell Line, Tumor (PMID 25371888)
- Diazoxide results in decreased regulation of blood pressure, in Cardiovascular System (PMID 10796261)
- Diazoxide results in increased regulation of blood pressure, in Pulmonary Artery (PMID 1071683)
- Diazoxide results in increased regulation of heart rate, in Heart (PMID 1071683)
- 5-hydroxydecanoic acid affects the reaction [Diazoxide affects regulation of mitochondrial membrane potential], in Keratinocytes, Cell Line (PMID 17301957)
- Diazoxide affects regulation of mitochondrial membrane potential, in Keratinocytes, Cell Line (PMID 17301957)
- Glyburide affects the reaction [Diazoxide affects regulation of mitochondrial membrane potential], in Keratinocytes, Cell Line (PMID 17301957)
- Diazoxide results in increased response to oxidative stress, in Keratinocytes, Cell Line (PMID 17301957)
- Diazoxide results in increased vasodilation, in Cardiovascular System (PMID 8877293)
- Diazoxide results in increased vasodilation, in Forearm, Blood Vessels (PMID 8911989)
- Glyburide inhibits the reaction [Diazoxide results in increased vasodilation], in Cardiovascular System (PMID 8877293)
